Organism: Klebsiella variicola (strain 342) (Klebsiella pneumoniae)

Sub-pathway: ADP-L-glycero-beta-D-manno-heptose from D-glycero-beta-D-manno-heptose 7-phosphate
Step 1 of 4: Bifunctional protein HldE, gene hldE (KPK_0665), UniProt B5XU40, EC 2.7.1.167, 2.7.7.70
  D-glycero-beta-D-manno-heptose 7-phosphate + ATP = D-glycero-beta-D-manno-heptose 1,7-bisphosphate + ADP + H(+) [RHEA:27473]
  D-glycero-beta-D-manno-heptose 1-phosphate + ATP + H(+) = ADP-D-glycero-beta-D-manno-heptose + diphosphate [RHEA:27465]
  Evidence for the pathway: by sequence model
Step 3 of 4: Bifunctional protein HldE, gene hldE (KPK_0665), UniProt B5XU40, EC 2.7.1.167, 2.7.7.70
  D-glycero-beta-D-manno-heptose 7-phosphate + ATP = D-glycero-beta-D-manno-heptose 1,7-bisphosphate + ADP + H(+) [RHEA:27473]
  D-glycero-beta-D-manno-heptose 1-phosphate + ATP + H(+) = ADP-D-glycero-beta-D-manno-heptose + diphosphate [RHEA:27465]
  Evidence for the pathway: by sequence model
Step 4 of 4: ADP-L-glycero-D-manno-heptose-6-epimerase, gene hldD (KPK_0133), UniProt B5XTI2, EC 5.1.3.20
  ADP-D-glycero-beta-D-manno-heptose = ADP-L-glycero-beta-D-manno-heptose [RHEA:17577]
  Cofactors: NADP(+)
  Function: Catalyzes the interconversion between ADP-D-glycero-beta-D-manno-heptose and ADP-L-glycero-beta-D-manno-heptose via an epimerization at carbon 6 of the heptose.
  Evidence for the pathway: by sequence model

Pathway: ADP-L-glycero-beta-D-manno-heptose biosynthesis (nucleotide-sugar biosynthesis) in Klebsiella variicola (strain 342) (Klebsiella pneumoniae).
